(L-Prolyl)adenylate
KEGG compound C20656

[Properties]
- Formula: C15H21N6O8P
- Exact mass: 444.1158
- Mol weight: 444.34

[Reactions]
- ATP + L-Proline <=> Diphosphate + (L-Prolyl)adenylate (R12056, EC 6.2.1.53)
- (L-Prolyl)adenylate + Peptidyl-carrier protein <=> AMP + L-Prolyl-[pcp] (R12057, EC 6.2.1.53)

[Cross-references]
- PDB-CCD: PR8[PDBj]
